# hsa-miR-106a-5p (part 2 of 2)

Organism: Homo sapiens
Source: miRTarBase
Content: experimentally tested microRNA to target interactions; genes are those of the organism named

Weak evidence from PAR-CLIP, PMID 21572407, continued:
- STK11IP (serine/threonine kinase 11 interacting protein)
- DNAJC28 (DnaJ heat shock protein family (Hsp40) member C28)
- FOXJ2 (forkhead box J2)
- PRKACB (protein kinase cAMP-activated catalytic subunit beta)
- ARSJ (arylsulfatase family member J)
- SH3GLB1 (SH3 domain containing GRB2 like, endophilin B1)
- MECP2 (methyl-CpG binding protein 2)
- GLO1 (glyoxalase I)
- FJX1 (four-jointed box kinase 1)
- F2RL3 (F2R like thrombin or trypsin receptor 3)
- WIPF2 (WAS/WASL interacting protein family member 2)
- CFL2 (cofilin 2)
- ZNF681 (zinc finger protein 681)
- MASTL (microtubule associated serine/threonine kinase like)
- FMNL2 (formin like 2)
- SIK1 (salt inducible kinase 1)
- ISOC1 (isochorismatase domain containing 1)
- SMOC1 (SPARC related modular calcium binding 1)
- ZNF805 (zinc finger protein 805)
- FRS2 (fibroblast growth factor receptor substrate 2)
- SCD (stearoyl-CoA desaturase)
- CSDE1 (cold shock domain containing E1)
- RHOC (ras homolog family member C)
- RUFY2 (RUN and FYVE domain containing 2)
- PPP6R3 (protein phosphatase 6 regulatory subunit 3)
- EIF2S1 (eukaryotic translation initiation factor 2 subunit alpha)
- FCHO2 (FCH and mu domain containing endocytic adaptor 2)
- ATXN1 (ataxin 1)
- ARHGAP12 (Rho GTPase activating protein 12)
- GNPTAB (N-acetylglucosamine-1-phosphate transferase subunits alpha and beta)
- TNKS2 (tankyrase 2)
- PLS1 (plastin 1)
- CLIC4 (CLIC family member 4)
- KATNAL1 (katanin catalytic subunit A1 like 1)
- TPRG1L (tumor protein p63 regulated 1 like)
- GDF11 (growth differentiation factor 11)
- FOXJ3 (forkhead box J3)
- TMEM200C (transmembrane protein 200C)
- UBXN2A (UBX domain protein 2A)
- POLR3A (RNA polymerase III subunit A)
- TRAPPC2 (trafficking protein particle complex subunit 2)
- CBX1 (chromobox 1)
- RAP2C (RAP2C, member of RAS oncogene family)
- MOSMO (modulator of smoothened)
- EGLN3 (egl-9 family hypoxia inducible factor 3)
- SLC25A44 (solute carrier family 25 member 44)
- HOXD11 (homeobox D11)
- TNFRSF21 (TNF receptor superfamily member 21)
- LUZP2 (leucine zipper protein 2)
- PTPDC1 (protein tyrosine phosphatase domain containing 1)
- YWHAZ (tyrosine 3-monooxygenase/tryptophan 5-monooxygenase activation protein zeta)
- TMEM100 (transmembrane protein 100)
- SLC25A46 (solute carrier family 25 member 46)
- SLC5A3 (solute carrier family 5 member 3)
- DYRK2 (dual specificity tyrosine phosphorylation regulated kinase 2)
- FAM89A (family with sequence similarity 89 member A)
- MED17 (mediator complex subunit 17)
- MCC (MCC regulator of Wnt signaling pathway)
- MAVS (mitochondrial antiviral signaling protein)
- ZNF107 (zinc finger protein 107)
- DIS3L (DIS3 like exosome 3'-5' exoribonuclease)
- SAMD12 (sterile alpha motif domain containing 12)
- RGMB (repulsive guidance molecule BMP co-receptor b)
- PVR (PVR cell adhesion molecule)
- MSMO1 (methylsterol monooxygenase 1)
- DYNC1LI2 (dynein cytoplasmic 1 light intermediate chain 2)
- FEM1B (fem-1 homolog B)
- HSPA4L (heat shock protein family A (Hsp70) member 4 like)
- WASL (WASP like actin nucleation promoting factor)
- RORA (RAR related orphan receptor A)
- PLRG1 (pleiotropic regulator 1)
- H2BC5 (H2B clustered histone 5)
- SAMD8 (sterile alpha motif domain containing 8)

Weak evidence from PAR-CLIP, PMID 22012620 (44):
TIMM17A, ZNF93, CLEC12B, ZNF264, UNK, DNAJB6, NME6, SOD2, TNFRSF10B, MTPAP, TMEM131L, FBXL7, TMEM196, XIRP2, ZNF532, KCNJ8, CAPRIN2, ZNF385A, ZMYM1, U2SURP, KMT2B, TXK, PRKAR1A, FHDC1, HMBOX1,
KLF3, ELAVL2, SERF1B, TIPE1, SERF1A, ADAT2, SALL3, YOD1, SPTLC2, TBL1XR1, TPK1, ABHD15, EIF4H, DPYSL2, RNASEH1, LIMA1, EXO5, KMT5B, RPS6KA5

Weak evidence from PAR-CLIP, PMID 22100165 (20):
- A1CF (APOBEC1 complementation factor)
- ATAD2 (ATPase family AAA domain containing 2)
- CADM2 (cell adhesion molecule 2)
- CEP170 (centrosomal protein 170)
- EMC1 (ER membrane protein complex subunit 1)
- ITGA2 (integrin subunit alpha 2)
- LLPH (LLP homolog, long-term synaptic facilitation factor)
- MARCHF4 (membrane associated ring-CH-type finger 4)
- NPNT (nephronectin)
- NRIP3 (nuclear receptor interacting protein 3)
- PFKFB2 (6-phosphofructo-2-kinase/fructose-2,6-biphosphatase 2)
- PRNP (prion protein (Kanno blood group))
- SLCO5A1 (solute carrier organic anion transporter family member 5A1)
- SORCS2 (sortilin related VPS10 domain containing receptor 2)
- SREK1IP1 (SREK1 interacting protein 1)
- TMEM9B (TMEM9 domain family member B)
- TP53INP1 (tumor protein p53 inducible nuclear protein 1)
- TSR1 (TSR1 ribosome maturation factor)
- VPS50 (VPS50 subunit of EARP/GARPII complex)
- WNK3 (WNK lysine deficient protein kinase 3)

Weak evidence from PAR-CLIP, PMID 22291592 (2):
FEM1C, MORC1

Weak evidence from PAR-CLIP, PMID 23446348 (101):
- ACTR2 (actin related protein 2)
- ACVR1B (activin A receptor type 1B)
- AGO3 (argonaute RISC catalytic component 3)
- ANKRD52 (ankyrin repeat domain 52)
- BCL2L2 (BCL2 like 2)
- BMP8B (bone morphogenetic protein 8b)
- BNIP2 (BCL2 interacting protein 2)
- BTF3L4 (basic transcription factor 3 like 4)
- C9orf40 (chromosome 9 open reading frame 40)
- CAVIN1 (caveolae associated protein 1)
- CENPQ (centromere protein Q)
- CEP72 (centrosomal protein 72)
- CEP97 (centrosomal protein 97)
- CNKSR3 (CNKSR family member 3)
- COX19 (cytochrome c oxidase assembly factor COX19)
- CRCP (CGRP receptor component)
- CREB1 (cAMP responsive element binding protein 1)
- CRISPLD2 (cysteine rich secretory protein LCCL domain containing 2)
- CYCS (cytochrome c, somatic)
- DCTN6 (dynactin subunit 6)
- DENND11 (DENN domain containing 11)
- DNAJC10 (DnaJ heat shock protein family (Hsp40) member C10)
- DNTTIP2 (deoxynucleotidyltransferase terminal interacting protein 2)
- EFCAB11 (EF-hand calcium binding domain 11)
- ELK4 (ETS transcription factor ELK4)
- EPS15L1 (epidermal growth factor receptor pathway substrate 15 like 1)
- FNBP1L (formin binding protein 1 like)
- FOXK1 (forkhead box K1)
- FOXK2 (forkhead box K2)
- FXYD5 (FXYD domain containing ion transport regulator 5)
- FZD9 (frizzled class receptor 9)
- GABPB1 (GA binding protein transcription factor subunit beta 1)
- GINS4 (GINS complex subunit 4)
- GPR155 (G protein-coupled receptor 155)
- GRK7 (G protein-coupled receptor kinase 7)
- HMGB1 (high mobility group box 1)
- HNRNPR (heterogeneous nuclear ribonucleoprotein R)
- HYPK (huntingtin interacting protein K)
- KCNA7 (potassium voltage-gated channel subfamily A member 7)
- KCNMB1 (potassium calcium-activated channel subfamily M regulatory beta subunit 1)
- KIF23 (kinesin family member 23)
- KIF6 (kinesin family member 6)
- KLHL36 (kelch like family member 36)
- LZIC (leucine zipper and CTNNBIP1 domain containing)
- MAPK1 (mitogen-activated protein kinase 1)
- MARCHF6 (membrane associated ring-CH-type finger 6)
- MDM2 (MDM2 proto-oncogene)
- MED16 (mediator complex subunit 16)
- MED18 (mediator complex subunit 18)
- MFN1 (mitofusin 1)
- MFSD8 (major facilitator superfamily domain containing 8)
- MIXL1 (Mix paired-like homeobox)
- MORF4L1 (mortality factor 4 like 1)
- NABP1 (nucleic acid binding protein 1)
- NACC2 (NACC family member 2)
- NAGK (N-acetylglucosamine kinase)
- NARS1 (asparaginyl-tRNA synthetase 1)
- NEK8 (NIMA related kinase 8)
- NIBAN1 (niban apoptosis regulator 1)
- NIPA1 (NIPA magnesium transporter 1)
- NR2C2 (nuclear receptor subfamily 2 group C member 2)
- NR2F6 (nuclear receptor subfamily 2 group F member 6)
- NUFIP2 (nuclear FMR1 interacting protein 2)
- PCBP2 (poly(rC) binding protein 2)
- PCLAF (PCNA clamp associated factor)
- PDPK1 (3-phosphoinositide dependent protein kinase 1)
- PFKP (phosphofructokinase, platelet)
- PHTF2 (putative homeodomain transcription factor 2)
- PKNOX1 (PBX/knotted 1 homeobox 1)
- POLR1B (RNA polymerase I subunit B)
- PRIM1 (DNA primase subunit 1)
- QKI (QKI, KH domain containing RNA binding)
- QSOX1 (quiescin sulfhydryl oxidase 1)
- RAB11FIP1 (RAB11 family interacting protein 1)
- RAN (RAN, member RAS oncogene family)
- RBM20 (RNA binding motif protein 20)
- RESF1 (retroelement silencing factor 1)
- REST (RE1 silencing transcription factor)
- RRAGD (Ras related GTP binding D)
- SERF2 (small EDRK-rich factor 2)
- SLC28A1 (solute carrier family 28 member 1)
- SMAD4 (SMAD family member 4)
- SOCS5 (suppressor of cytokine signaling 5)
- SP4 (Sp4 transcription factor)
- SRSF2 (serine and arginine rich splicing factor 2)
- TMEM134 (transmembrane protein 134)
- TMEM242 (transmembrane protein 242)
- TMEM38A (transmembrane protein 38A)
- TNRC6B (trinucleotide repeat containing adaptor 6B)
- TTC9 (tetratricopeptide repeat domain 9)
- WSB1 (WD repeat and SOCS box containing 1)
- YIPF4 (Yip1 domain family member 4)
- ZC3H12C (zinc finger CCCH-type containing 12C)
- ZNF12 (zinc finger protein 12)
- ZNF180 (zinc finger protein 180)
- ZNF202 (zinc finger protein 202)
- ZNF417 (zinc finger protein 417)
- ZNF514 (zinc finger protein 514)
- ZNF682 (zinc finger protein 682)
- ZNF780A (zinc finger protein 780A)
- ZNFX1 (zinc finger NFX1-type containing 1)

Weak evidence from PAR-CLIP, PMID 23592263 (92):
- COIL (coilin)
- CHSY1 (chondroitin sulfate synthase 1)
- TSG101 (tumor susceptibility 101)
- ANKH (ANKH inorganic pyrophosphate transport regulator)
- SOX4 (SRY-box transcription factor 4)
- KLF6 (KLF transcription factor 6)
- ZFYVE21 (zinc finger FYVE-type containing 21)
- GPR157 (G protein-coupled receptor 157)
- FHIP2A (FHF complex subunit HOOK interacting protein 2A)
- LASP1 (LIM and SH3 protein 1)
- ZNF70 (zinc finger protein 70)
- TPM4 (tropomyosin 4)
- ZBTB5 (zinc finger and BTB domain containing 5)
- NFAT5 (nuclear factor of activated T cells 5)
- NPAT (nuclear protein, coactivator of histone transcription)
- CNOT6L (CCR4-NOT transcription complex subunit 6 like)
- SLC22A23 (solute carrier family 22 member 23)
- ZDHHC20 (zDHHC palmitoyltransferase 20)
- ANKRD50 (ankyrin repeat domain 50)
- UGCG (UDP-glucose ceramide glucosyltransferase)
- ICMT (isoprenylcysteine carboxyl methyltransferase)
- ANKRD33B (ankyrin repeat domain 33B)
- PDRG1 (p53 and DNA damage regulated 1)
- MLLT1 (MLLT1 super elongation complex subunit)
- LDLR (low density lipoprotein receptor)
- SEMA7A (semaphorin 7A (JohnMiltonHagen blood group))
- BBX (BBX high mobility group box domain containing)
- TFAM (transcription factor A, mitochondrial)
- KLHL28 (kelch like family member 28)
- SHOC2 (SHOC2 leucine rich repeat scaffold protein)
- M6PR (mannose-6-phosphate receptor, cation dependent)
- ZBTB33 (zinc finger and BTB domain containing 33)
- SPRED1 (sprouty related EVH1 domain containing 1)
- GID4 (GID complex subunit 4 homolog)
- AKR7A2 (aldo-keto reductase family 7 member A2)
- WAC (WW domain containing adaptor with coiled-coil)
- FBXL5 (F-box and leucine rich repeat protein 5)
- PXK (PX domain containing serine/threonine kinase like)
- MAP3K2 (mitogen-activated protein kinase kinase kinase 2)
- RPS27A (ribosomal protein S27a)
- B2M (beta-2-microglobulin)
- POFUT3 (protein O-fucosyltransferase 3)
- SMIM13 (small integral membrane protein 13)
- ADAR (adenosine deaminase RNA specific)
- AKAP11 (A-kinase anchoring protein 11)
- ZFYVE9 (zinc finger FYVE-type containing 9)
- TMEM64 (transmembrane protein 64)
- SLC30A1 (solute carrier family 30 member 1)
- NETO2 (neuropilin and tolloid like 2)
- PITPNA (phosphatidylinositol transfer protein alpha)
- ATXN7L3B (ataxin 7 like 3B)
- BTG2 (BTG anti-proliferation factor 2)
- CNOT4 (CCR4-NOT transcription complex subunit 4)
- RAB5B (RAB5B, member RAS oncogene family)
- ATL3 (atlastin GTPase 3)
- HBP1 (HMG-box transcription factor 1)
- HMGB3 (high mobility group box 3)
- BCL2L11 (BCL2 like 11)
- LAPTM4A (lysosomal protein transmembrane 4 alpha)
- NFIB (nuclear factor I B)
- SLC30A7 (solute carrier family 30 member 7)
- ZNF652 (zinc finger protein 652)
- SGPL1 (sphingosine-1-phosphate lyase 1)
- TRIP10 (thyroid hormone receptor interactor 10)
- LPAR2 (lysophosphatidic acid receptor 2)
- KIAA0513 (KIAA0513)
- CAPN15 (calpain 15)
- KRT10 (keratin 10)
- TAX1BP1 (Tax1 binding protein 1)
- ZFYVE26 (zinc finger FYVE-type containing 26)
- PRICKLE4 (prickle planar cell polarity protein 4)
- ARHGAP1 (Rho GTPase activating protein 1)
- MYO1D (myosin ID)
- BZW1 (basic leucine zipper and W2 domains 1)
- BSCL2 (BSCL2 lipid droplet biogenesis associated, seipin)
- RRM2 (ribonucleotide reductase regulatory subunit M2)
- NRBP1 (nuclear receptor binding protein 1)
- RAB22A (RAB22A, member RAS oncogene family)
- PTP4A1 (protein tyrosine phosphatase 4A1)
- GNS (glucosamine (N-acetyl)-6-sulfatase)
- CSNK1A1 (casein kinase 1 alpha 1)
- NIN (ninein)
- SGMS1 (sphingomyelin synthase 1)
- DUSP2 (dual specificity phosphatase 2)
- MKNK2 (MAPK interacting serine/threonine kinase 2)
- F3 (coagulation factor III, tissue factor)
- PDGFB (platelet derived growth factor subunit B)
- MIDN (midnolin)
- PTGFRN (prostaglandin F2 receptor inhibitor)
- CABLES1 (Cdk5 and Abl enzyme substrate 1)
- HSPA8 (heat shock protein family A (Hsp70) member 8)
- ERGIC2 (ERGIC and golgi 2)

Weak evidence from PAR-CLIP, PMID 24398324 (18):
- GIGYF1 (GRB10 interacting GYF protein 1)
- PPP1R15B (protein phosphatase 1 regulatory subunit 15B)
- LAMTOR1 (late endosomal/lysosomal adaptor, MAPK and MTOR activator 1)
- ACER2 (alkaline ceramidase 2)
- SKIL (SKI like proto-oncogene)
- GATA6 (GATA binding protein 6)
- TRIM37 (tripartite motif containing 37)
- TXNIP (thioredoxin interacting protein)
- DNAJB9 (DnaJ heat shock protein family (Hsp40) member B9)
- MAPRE3 (microtubule associated protein RP/EB family member 3)
- C3orf38 (chromosome 3 open reading frame 38)
- KIAA1191 (KIAA1191)
- MAP7 (microtubule associated protein 7)
- PTPN4 (protein tyrosine phosphatase non-receptor type 4)
- EMSY (EMSY transcriptional repressor, BRCA2 interacting)
- ZBTB4 (zinc finger and BTB domain containing 4)
- TMEM127 (transmembrane protein 127)
- SUCO (SUN domain containing ossification factor)

Weak evidence from PAR-CLIP, PMID 26701625 (9):
- GPR183 (G protein-coupled receptor 183)
- NBL1 (NBL1, DAN family BMP antagonist)
- MICOS10-NBL1 (MICOS10-NBL1 readthrough)
- EREG (epiregulin)
- RAB3IP (RAB3A interacting protein)
- PKMYT1 (protein kinase, membrane associated tyrosine/threonine 1)
- SYNJ2BP (synaptojanin 2 binding protein)
- PLEKHM1 (pleckstrin homology and RUN domain containing M1)
- UBC (ubiquitin C)

Weak evidence from PAR-CLIP, PMID 27292025 (10):
- SLC12A6 (solute carrier family 12 member 6)
- SESN1 (sestrin 1)
- DSTYK (dual serine/threonine and tyrosine protein kinase)
- ISY1 (ISY1 spliceosome associated protein)
- PMAIP1 (phorbol-12-myristate-13-acetate-induced protein 1)
- DPP9 (dipeptidyl peptidase 9)
- TRIM65 (tripartite motif containing 65)
- NR3C1 (nuclear receptor subfamily 3 group C member 1)
- KPNA6 (karyopherin subunit alpha 6)
- ATP6V0E1 (ATPase H+ transporting V0 subunit e1)

Weak evidence from qRT-PCR, PMID 24955218 (1):
TP53

Weak evidence from qRT-PCR, PMID 25950430 (4):
IL1B, TBC1D9, TGFB1, IL6
